ModelSEED model template for human. Each reaction is followed by the functional roles that bring it into a model.

NH3 + 2-Oxoglutarate <=> H2O + 4-Oxoglutaramate (rxn00201; gapfilling)
2-Oxoglutarate + L-Histidine <=> L-Glutamate + Imidazole pyruvate (rxn00862; conditional)
L-Glutamate + Formamide => H2O + N-Formimino-L-glutamate (rxn01639; conditional)
  requires: Formiminoglutamase (EC 3.5.3.8)
H2O + N-Formimino-L-glutamate <=> NH3 + N-Formyl-L-glutamate (rxn01640; conditional)
  requires: Formiminoglutamic iminohydrolase (EC 3.5.3.13)
ATP + H+ + PRPP => PPi + Phosphoribosyl-ATP (rxn00789; conditional)
  requires: ATP phosphoribosyltransferase (EC 2.4.2.17) OR (ATP phosphoribosyltransferase regulatory subunit (EC 2.4.2.17) AND ATP phosphoribosyltransferase catalytic subunit (EC 2.4.2.17))
H2O + Phosphoribosyl-ATP => PPi + 2 H+ + Phosphoribosyl-AMP (rxn02834; conditional)
  requires: (Phosphoribosyl-ATP pyrophosphatase (EC 3.6.1.31) AND Phosphoribosyl-AMP cyclohydrolase (EC 3.5.4.19)) OR phosphoribosyl-ATP diphosphatase (EC 3.6.1.31)
H2O + Phosphoribosyl-AMP <=> phosphoribosylformiminoaicar-phosphate (rxn02835; conditional)
  requires: Phosphoribosyl-ATP pyrophosphatase (EC 3.6.1.31) AND Phosphoribosyl-AMP cyclohydrolase (EC 3.5.4.19)
phosphoribosylformiminoaicar-phosphate <=> phosphoribulosylformimino-AICAR-phosphate (rxn03175; conditional)
  requires: Phosphoribosylformimino-5-aminoimidazole carboxamide ribotide isomerase (EC 5.3.1.16) OR 1-(5-phosphoribosyl)-5-[(5-phosphoribosylamino)methylideneamino]imidazole-4-carboxamide isomerase (EC 5.3.1.16)
L-Glutamine + phosphoribulosylformimino-AICAR-phosphate => L-Glutamate + D-erythro-imidazol-glycerol-phosphate + AICAR (rxn03135; conditional)
  requires: Imidazole glycerol phosphate synthase amidotransferase subunit (EC 2.4.2.-) AND Imidazole glycerol phosphate synthase cyclase subunit (EC 4.1.3.-)
D-erythro-imidazol-glycerol-phosphate => H2O + imidazole acetol-phosphate (rxn02473; conditional)
  requires: Imidazoleglycerol-phosphate dehydratase (EC 4.2.1.19)
2-Oxoglutarate + L-histidinol-phosphate <=> L-Glutamate + imidazole acetol-phosphate (rxn02320; conditional)
  requires: Biosynthetic Aromatic amino acid aminotransferase beta (EC 2.6.1.57) AND Histidinol-phosphate aminotransferase (EC 2.6.1.9)
S-Adenosyl-homocysteine + H+ + 1-Methylhistidine <=> S-Adenosyl-L-methionine + L-Histidine (rxn00860; conditional)
2 H+ + L-Histidine <=> CO2 + Histamine (rxn00866; conditional)
  requires: histidine decarboxylase (EC 4.1.1.22)
H2O + O2 + Histamine <=> NH3 + H2O2 + H+ + Imidazole acetaldehyde (rxn01550; conditional)
H2O + NAD + Imidazole acetaldehyde => NADH + H+ + 4-Imidazoleacetate (rxn02853; conditional)
  requires: Aldehyde dehydrogenase (EC 1.2.1.3)
NADH + O2 + 4-Imidazoleacetate <=> H2O + NAD + Imidazolone acetate (rxn02854; conditional)
N-Formimino-L-aspartate <=> H2O + Imidazolone acetate (rxn02942; conditional)
H2O + N-Formimino-L-aspartate <=> NH3 + N-Formyl-L-aspartate (rxn02282; conditional)
H2O + 4-Imidazolone-5-propanoate => N-Formimino-L-glutamate (rxn01642; conditional)
  requires: Imidazolonepropionase (EC 3.5.2.7)
4-Imidazolone-5-propanoate <=> H2O + Urocanate (rxn02085; conditional)
  requires: Urocanate hydratase (EC 4.2.1.49)
L-Histidine => NH3 + Urocanate (rxn00867; conditional)
  requires: Histidine ammonia-lyase (EC 4.3.1.3)
H2O + H+ + L-histidinol-phosphate => Phosphate + L-Histidinol (rxn02160; conditional)
  requires: Histidinol-phosphatase [alternative form] (EC 3.1.3.15) OR Histidinol-phosphatase (EC 3.1.3.15)
NAD + L-Histidinol <=> NADH + 3 H+ + L-Histidinal (rxn02159; conditional)
  requires: Histidinol dehydrogenase (EC 1.1.1.23) OR histidinol dehydrogenase (EC 1.1.1.23)
H2O + NAD + L-Histidinal => NADH + 3 H+ + L-Histidine (rxn00863; conditional)
  requires: Histidinol dehydrogenase (EC 1.1.1.23) OR histidinol dehydrogenase (EC 1.1.1.23)
H2O + 4-Imidazolone-5-propanoate <=> Formylisoglutamine (rxn11596; gapfilling)
H2O2 + Hydantoin-propionate <=> H2O + O2 + 4-Imidazolone-5-propanoate (rxn14394; conditional)
H2O + Hydantoin-propionate <=> H+ + N-Carbamyl-L-glutamate (rxn03329; gapfilling)
CO2 + NH3 + L-Glutamate <=> H2O + 2 H+ + N-Carbamyl-L-glutamate (rxn00188; conditional)
Acetyl-CoA + Histamine <=> CoA + 2 H+ + 4-(beta-Acetylaminoethyl)imidazole (rxn01551; conditional)
S-Adenosyl-L-methionine + Histamine <=> S-Adenosyl-homocysteine + H+ + 3-Methylhistamine (rxn01554; conditional)
H2O + O2 + 3-Methylhistamine <=> NH3 + H2O2 + Methylimidazoleacetaldehyde (rxn03195; conditional)
H2O + NAD + Methylimidazoleacetaldehyde <=> NADH + 3 H+ + Methylimidazoleacetate (rxn03400; conditional)
H2O + ATP + PRPP + 4-Imidazoleacetate <=> ADP + Phosphate + PPi + 1-(5-Phosphoribosyl)imidazole-4-acetate (rxn02855; conditional)
H2O + 1-(5-Phosphoribosyl)imidazole-4-acetate <=> Phosphate + (1-Ribosylimidazole)-4-acetate (rxn03090; gapfilling)
H+ + Imidazole pyruvate <=> CO2 + Imidazole acetaldehyde (rxn03328; gapfilling)
NADH + 2 H+ + Imidazole pyruvate <=> NAD + Imidazole lactate (rxn03330; gapfilling)

Name of this pathway: Histidine metabolism